(S)-Dihydro-orotic acid + O2 = Orotic acid + H2O2 ( Pyrimidine Nucleotides and Nucleosides metabolism )
Source: INOH, through Pathway Commons. Organism: Homo sapiens.
Genes (1): DHODH
Small molecules (4): (S)-dihydroorotic acid; O2; hydrogen peroxide; orotic acid
The pairs below are inferred automatically from reactions and complexes. Any citations are for those, not for the pair itself. Where INOH names a whole class, such as kinases, every member is listed, tested or not.

Relations between its molecules:
- Each of hydrogen peroxide, orotic acid, (S)-dihydroorotic acid is consumed under control of DHODH.
- Each of hydrogen peroxide, orotic acid is used to produce (S)-dihydroorotic acid, O2.
- (S)-dihydroorotic acid is used to produce hydrogen peroxide, orotic acid.
- DHODH controls production of (S)-dihydroorotic acid, hydrogen peroxide, orotic acid.
- hydrogen peroxide reacts with orotic acid.